sodium arsenite (part 61 of 66)
Homo sapiens, Comparative Toxicogenomics Database, MeSH C017947

- SOX9 promotes the reaction [sodium arsenite results in increased positive regulation of cell population proliferation], in Lung, Epithelial Cells, Cell Line (PMID 32682831)
- STAT3 protein promotes the reaction [sodium arsenite results in increased positive regulation of cell population proliferation], in HeLa Cells (PMID 26101800)
- YTHDF2 protein promotes the reaction [sodium arsenite results in increased positive regulation of cell population proliferation], in HaCaT Cells (PMID 39675544)
- sodium arsenite results in increased positive regulation of cellular response to oxidative stress, in Jurkat Cells (PMID 32866568)
- sodium arsenite results in increased positive regulation of cellular response to oxidative stress, in THP-1 Cells (PMID 32866568)
- sodium arsenite results in increased positive regulation of cellular response to oxidative stress, in HeLa Cells (PMID 24184208)
- sodium arsenite results in increased positive regulation of cellular response to oxidative stress, in Adipose Tissue, Mesenchymal Stem Cells, Cell Line (PMID 37956786)
- sodium arsenite results in increased positive regulation of cellular response to oxidative stress, in Pluripotent Stem Cells, Podocytes, Cell Line (PMID 38447685)
- sodium arsenite results in increased positive regulation of cellular response to oxidative stress, in Bone Marrow, Epithelial Cells, Cell Line, Tumor (PMID 39265400)
- sodium arsenite results in increased positive regulation of cellular response to oxidative stress, in HaCaT Cells (PMID 39490166)
- sodium arsenite results in increased positive regulation of cellular senescence, in A549 Cells (PMID 30460075)
- sodium arsenite results in increased positive regulation of cellular senescence, in Mammary Glands, Human, Cell Line, Tumor (PMID 30460075)
- sodium arsenite results in increased positive regulation of cellular senescence, in Neuroglia, Cell Line, Tumor (PMID 30460075)
- sodium arsenite affects positive regulation of cysteine-type endopeptidase activity involved in apoptotic process, in Embryonic Structures, Neural Stem Cells, Cell Line (PMID 23219847)
- [sodium arsenite results in decreased expression of BIRC5] which affects positive regulation of cysteine-type endopeptidase activity involved in apoptotic process, in Cell Line, Tumor (PMID 16497974)
- [sodium arsenite results in increased abundance of Arsenic] which results in increased positive regulation of cysteine-type endopeptidase activity involved in apoptotic process, in Bronchi, Epithelial Cells, Cell Line (PMID 37864286)
- EPAS1 protein affects the reaction [sodium arsenite affects positive regulation of DNA repair], in Bronchi, Epithelial Cells, Cell Line (PMID 23333640)
- sodium arsenite affects positive regulation of DNA repair, in Bronchi, Epithelial Cells, Cell Line (PMID 23333640)
- Antioxidants inhibits the reaction [sodium arsenite affects positive regulation of endothelial cell apoptotic process], in Endothelial Cells, Cell Line (PMID 9176145)
- sodium arsenite affects positive regulation of endothelial cell apoptotic process, in Endothelial Cells, Cell Line (PMID 9176145)
- [sodium arsenite co-treated with TNF protein] affects positive regulation of endothelial cell apoptotic process, in Endothelial Cells, Cell Line (PMID 9176145)
- HIF1A protein promotes the reaction [sodium arsenite results in increased positive regulation of endothelial tube morphogenesis], in Microvessels, Endothelial Cells, Cell Line, Transformed (PMID 27286880)
- NFE2L2 protein promotes the reaction [sodium arsenite results in increased positive regulation of endothelial tube morphogenesis], in Microvessels, Endothelial Cells, Cell Line, Transformed (PMID 27286880)
- sodium arsenite results in increased positive regulation of endothelial tube morphogenesis, in Microvessels, Endothelial Cells, Cell Line, Transformed (PMID 27286880)
- LRP6 mRNA alternative form promotes the reaction [sodium arsenite results in increased positive regulation of epithelial to mesenchymal transition], in HaCaT Cells (PMID 29216394)
- MIR191 mRNA promotes the reaction [sodium arsenite results in increased positive regulation of epithelial to mesenchymal transition], in Liver, Epithelial Cells, Cell Line (PMID 29277653)
- MIR21 mRNA promotes the reaction [STAT3 protein promotes the reaction [sodium arsenite results in increased positive regulation of epithelial to mesenchymal transition]], in HeLa Cells (PMID 26101800)
- MIR455 mRNA inhibits the reaction [sodium arsenite results in increased positive regulation of epithelial to mesenchymal transition], in HaCaT Cells (PMID 29216394)
- RELA protein affects the reaction [sodium arsenite affects positive regulation of epithelial to mesenchymal transition], in Keratinocytes, Cell Line (PMID 23069812)
- sodium arsenite affects positive regulation of epithelial to mesenchymal transition, in Keratinocytes, Cell Line (PMID 23069812)
- sodium arsenite deficiency inhibits the reaction [sodium arsenite results in increased positive regulation of epithelial to mesenchymal transition], in HeLa Cells (PMID 28336213)
- sodium arsenite results in increased positive regulation of epithelial to mesenchymal transition, in Bronchi, Epithelial Cells, Cell Line (PMID 22714537)
- sodium arsenite results in increased positive regulation of epithelial to mesenchymal transition, in HeLa Cells (PMID 26101800, 28336213, 28589171)
- sodium arsenite results in increased positive regulation of epithelial to mesenchymal transition, in Urothelium, Cell Line (PMID 27224422)
- sodium arsenite results in increased positive regulation of epithelial to mesenchymal transition, in Bronchi, Epithelial Cells, Cell Line, Transformed (PMID 29175454)
- sodium arsenite results in increased positive regulation of epithelial to mesenchymal transition, in Liver, Epithelial Cells, Cell Line (PMID 29277653)
- sodium arsenite results in increased positive regulation of epithelial to mesenchymal transition, in Kidney Cortex, Kidney Tubules, Proximal, Epithelial Cells, Cell Line (PMID 31120745)
- sodium arsenite results in increased positive regulation of epithelial to mesenchymal transition, in HaCaT Cells (PMID 29216394)
- STAT3 protein promotes the reaction [sodium arsenite results in increased positive regulation of epithelial to mesenchymal transition], in HeLa Cells (PMID 26101800)
- 2-(2-amino-3-methoxyphenyl)-4H-1-benzopyran-4-one inhibits the reaction [sodium arsenite results in increased positive regulation of ERK1 and ERK2 cascade], in Lung, Cell Line, Tumor (PMID 27071941)
- 2-(2-amino-3-methoxyphenyl)-4H-1-benzopyran-4-one inhibits the reaction [sodium arsenite results in increased positive regulation of ERK1 and ERK2 cascade], in HaCaT Cells (PMID 35142421)
- 4-(6-bromo-1,3-benzodioxol-5-yl)-3a,4,5,9b-3H-cyclopenta(c)quinoline inhibits the reaction [sodium arsenite results in increased positive regulation of ERK1 and ERK2 cascade], in Lung, Cell Line, Tumor (PMID 27071941)
- AG 1879 inhibits the reaction [sodium arsenite results in increased positive regulation of ERK1 and ERK2 cascade], in Lung, Cell Line, Tumor (PMID 27071941)
- Fulvestrant inhibits the reaction [sodium arsenite results in increased positive regulation of ERK1 and ERK2 cascade], in Lung, Cell Line, Tumor (PMID 27071941)
- Pertussis Toxin inhibits the reaction [sodium arsenite results in increased positive regulation of ERK1 and ERK2 cascade], in Lung, Cell Line, Tumor (PMID 27071941)
- RTKI cpd inhibits the reaction [sodium arsenite results in increased positive regulation of ERK1 and ERK2 cascade], in Lung, Cell Line, Tumor (PMID 27071941)
- sodium arsenite affects positive regulation of ERK1 and ERK2 cascade, in Prostate, Epithelial Cells, Cell Line (PMID 24431212)
- sodium arsenite affects positive regulation of ERK1 and ERK2 cascade, in Stem Cells, Cell Line (PMID 24431212)
- sodium arsenite affects positive regulation of ERK1 and ERK2 cascade, in Embryonic Structures, Neural Stem Cells, Cell Line (PMID 23219847)
- sodium arsenite affects positive regulation of ERK1 and ERK2 cascade, in Urinary Bladder, Epithelium, Cells, Cultured (PMID 25199681)
- sodium arsenite results in increased positive regulation of ERK1 and ERK2 cascade, in Lung, Cell Line, Tumor (PMID 27071941)
- sodium arsenite results in increased positive regulation of ERK1 and ERK2 cascade, in HaCaT Cells (PMID 35142421)
- TGFB1 protein promotes the reaction [sodium arsenite results in increased positive regulation of ERK1 and ERK2 cascade], in HaCaT Cells (PMID 35142421)
- sodium arsenite results in increased positive regulation of fat cell differentiation, in Mammary Glands, Human, Cell Line, Tumor (PMID 30460075)
- sodium arsenite results in increased positive regulation of ferroptosis, in Embryo, Mammalian, Placenta, Chorionic Villi, Cell Line, Transformed (PMID 39414034)
- sodium arsenite results in decreased positive regulation of G2/M transition of mitotic cell cycle, in Lung, Cell Line, Tumor (PMID 24004876)
- HIPK3 mRNA alternative form promotes the reaction [sodium arsenite results in decreased positive regulation of glucose metabolic process], in Hep G2 Cells (PMID 39771098)
- sodium arsenite results in decreased positive regulation of glucose metabolic process, in Hep G2 Cells (PMID 39771098)
- sodium arsenite results in increased positive regulation of glutathione biosynthetic process, in Embryo, Mammalian, Placenta, Chorionic Villi, Cell Line, Transformed (PMID 39414034)
- monoisoamyl-2,3-dimercaptosuccinate promotes the reaction [sodium arsenite results in increased positive regulation of glutathione peroxidase activity], in Keratinocytes, Cell Line (PMID 23681673)
- protocatechualdehyde inhibits the reaction [sodium arsenite results in increased positive regulation of glutathione peroxidase activity], in Erythrocytes (PMID 29732668)
- sodium arsenite results in increased positive regulation of glutathione peroxidase activity, in Keratinocytes, Cell Line (PMID 23681673)
- sodium arsenite results in increased positive regulation of glutathione peroxidase activity, in Erythrocytes (PMID 29732668)
- sodium arsenite results in increased positive regulation of glutathione peroxidase activity, in Liver, Hepatocytes, Cell Line (PMID 32301004)
- Enalapril inhibits the reaction [sodium arsenite results in increased positive regulation of heterotypic cell-cell adhesion], in Human Umbilical Vein Endothelial Cells, Monocytes (PMID 28973481)
- ERN1 affects the reaction [sodium arsenite results in increased positive regulation of heterotypic cell-cell adhesion], in Human Umbilical Vein Endothelial Cells, Monocytes (PMID 28973481)
- HIF1A affects the reaction [sodium arsenite results in increased positive regulation of heterotypic cell-cell adhesion], in Human Umbilical Vein Endothelial Cells, Monocytes (PMID 28973481)
- sodium arsenite results in increased positive regulation of heterotypic cell-cell adhesion, in Human Umbilical Vein Endothelial Cells, Monocytes (PMID 28973481)
- Valsartan inhibits the reaction [sodium arsenite results in increased positive regulation of heterotypic cell-cell adhesion], in Human Umbilical Vein Endothelial Cells, Monocytes (PMID 28973481)
- XBP1 affects the reaction [sodium arsenite results in increased positive regulation of heterotypic cell-cell adhesion], in Human Umbilical Vein Endothelial Cells, Monocytes (PMID 28973481)
- sodium arsenite results in increased positive regulation of histone H3-K79 methylation, in HEK293 Cells (PMID 29161537)
- protocatechualdehyde inhibits the reaction [sodium arsenite results in increased positive regulation of hydrogen peroxide biosynthetic process], in Erythrocytes (PMID 29732668)
- sodium arsenite results in increased positive regulation of hydrogen peroxide biosynthetic process, in Erythrocytes (PMID 29732668)
- sodium arsenite promotes the reaction [[[JUN protein binds to CXCL8 promoter] which results in increased expression of CXCL8 mRNA] which affects positive regulation of interleukin-8 production], in HCT116 Cells (PMID 24284797)
- SRSF3 protein modified form affects the reaction [sodium arsenite promotes the reaction [[[JUN protein binds to CXCL8 promoter] which results in increased expression of CXCL8 mRNA] which affects positive regulation of interleukin-8 production]], in HCT116 Cells (PMID 24284797)
- pyrazolanthrone inhibits the reaction [sodium arsenite results in increased positive regulation of JNK cascade], in HeLa Cells (PMID 25237887)
- sodium arsenite affects positive regulation of JNK cascade, in Ureter, Epithelial Cells, Cell Line (PMID 23591579)
- sodium arsenite affects positive regulation of JNK cascade, in Urinary Bladder, Epithelium, Cells, Cultured (PMID 25199681)
- sodium arsenite results in increased positive regulation of JNK cascade, in HeLa Cells (PMID 25237887)
- sodium arsenite results in decreased positive regulation of keratinocyte differentiation, in Epidermis, Keratinocytes, Cell Line (PMID 28713220)
- Acetylcysteine inhibits the reaction [sodium arsenite results in increased positive regulation of keratinocyte migration], in HaCaT Cells (PMID 39490166)
- sodium arsenite results in increased positive regulation of keratinocyte migration, in HaCaT Cells (PMID 39490166)
- Acetylcysteine inhibits the reaction [sodium arsenite results in increased positive regulation of keratinocyte proliferation], in HaCaT Cells (PMID 39490166)
- sodium arsenite results in increased positive regulation of keratinocyte proliferation, in Epidermis, Keratinocytes, Cell Line (PMID 28713220)
- sodium arsenite results in increased positive regulation of keratinocyte proliferation, in HaCaT Cells (PMID 39490166)
- YTHDF2 promotes the reaction [sodium arsenite results in increased positive regulation of keratinocyte proliferation], in HaCaT Cells (PMID 39490166)
- sodium arsenite results in increased positive regulation of leukocyte cell-cell adhesion, in Leukocytes, Blood Platelets (PMID 28264687)
- Sirolimus inhibits the reaction [sodium arsenite results in increased positive regulation of lipid catabolic process], in Lung, Bronchi, Epithelial Cells, Cell Line (PMID 38574842)
- sodium arsenite results in increased positive regulation of lipid catabolic process, in Lung, Bronchi, Epithelial Cells, Cell Line (PMID 38574842)
- sodium arsenite results in increased positive regulation of lipid catabolic process, in Embryo, Mammalian, Placenta, Chorionic Villi, Cell Line, Transformed (PMID 39414034)
- Acetylcysteine inhibits the reaction [sodium arsenite results in increased positive regulation of lipid storage], in THP-1 Cells, Macrophages (PMID 31150806)
- Decitabine inhibits the reaction [sodium arsenite results in increased positive regulation of lipid storage], in THP-1 Cells, Macrophages (PMID 31150806)
- sodium arsenite results in increased positive regulation of lipid storage, in THP-1 Cells, Macrophages (PMID 31150806)
- sodium arsenite affects the reaction [CSF2 protein affects positive regulation of macrophage differentiation], in Monocytes (PMID 15710175)
- sodium arsenite affects positive regulation of MAPK cascade, in Urinary Tract, Epithelial Cells, Cell Line (PMID 23968725)
- sodium arsenite results in increased positive regulation of matrix metallopeptidase secretion, in Cell Line, Tumor, Blood Platelets (PMID 30428081)
- sodium arsenite affects positive regulation of MHC class II biosynthetic process, in Monocytes (PMID 15710175)
- PCNA protein inhibits the reaction [sodium arsenite results in decreased positive regulation of mismatch repair], in HeLa Cells (PMID 25907674)
- PCNA protein inhibits the reaction [sodium arsenite results in decreased positive regulation of mismatch repair], in Lung, Epithelial Cells, Cell Line, Tumor (PMID 25907674)
- PCNA protein inhibits the reaction [sodium arsenite results in decreased positive regulation of mismatch repair], in Lung, Epithelial Cells, Cell Line (PMID 25907674)
- RTKI cpd inhibits the reaction [sodium arsenite results in decreased positive regulation of mismatch repair], in HeLa Cells (PMID 25907674)
- sodium arsenite results in decreased positive regulation of mismatch repair, in HeLa Cells (PMID 25907674)
- sodium arsenite results in decreased positive regulation of mismatch repair, in Lung, Epithelial Cells, Cell Line, Tumor (PMID 25907674)
- sodium arsenite results in decreased positive regulation of mismatch repair, in Lung, Epithelial Cells, Cell Line (PMID 25907674)
- [sodium arsenite results in increased phosphorylation of PCNA protein] which results in decreased positive regulation of mismatch repair, in HeLa Cells (PMID 25907674)
- 2-(2-amino-3-methoxyphenyl)-4H-1-benzopyran-4-one inhibits the reaction [sodium arsenite results in increased positive regulation of mitochondrial depolarization], in HaCaT Cells (PMID 35142421)
- HTS 466284 inhibits the reaction [sodium arsenite results in increased positive regulation of mitochondrial depolarization], in HaCaT Cells (PMID 35142421)
- sodium arsenite results in increased positive regulation of mitochondrial depolarization, in HaCaT Cells (PMID 35142421)
- TGFB1 protein promotes the reaction [sodium arsenite results in increased positive regulation of mitochondrial depolarization], in HaCaT Cells (PMID 35142421)
- Cyclosporine inhibits the reaction [sodium arsenite results in increased positive regulation of mitochondrial membrane permeability], in U937 Cells (PMID 28703385)
- Rotenone inhibits the reaction [sodium arsenite results in increased positive regulation of mitochondrial membrane permeability], in U937 Cells (PMID 28703385)
- sodium arsenite results in increased positive regulation of mitochondrial membrane permeability, in U937 Cells, Mitochondria (PMID 28703385)
- sodium arsenite results in decreased positive regulation of mitochondrial membrane potential, in Prostate, Epithelial Cells, Cell Line, Transformed (PMID 27908234)
- Acetylcysteine inhibits the reaction [sodium arsenite results in decreased positive regulation of mitochondrion organization], in Kidney Tubules, Proximal, Epithelial Cells, Cell Line (PMID 26404762)
- sodium arsenite results in decreased positive regulation of mitochondrion organization, in Kidney Tubules, Proximal, Epithelial Cells, Cell Line (PMID 26404762)
- sodium arsenite results in decreased positive regulation of mitochondrion organization, in Prostate, Epithelial Cells, Cell Line, Transformed (PMID 27908234)
- tetramethylpyrazine inhibits the reaction [sodium arsenite results in decreased positive regulation of mitochondrion organization], in Kidney Tubules, Proximal, Epithelial Cells, Cell Line (PMID 26404762)
- zinc protoporphyrin promotes the reaction [sodium arsenite results in decreased positive regulation of mitochondrion organization], in Kidney Tubules, Proximal, Epithelial Cells, Cell Line (PMID 26404762)
- BNIP3 protein promotes the reaction [sodium arsenite results in increased positive regulation of mitophagy], in Ovary, Ovarian Follicle, Granulosa Cells, Cell Line, Tumor (PMID 39490100)
- sodium arsenite promotes the reaction [trichostatin A results in increased positive regulation of mitotic cell cycle], in Kidney, Cell Line (PMID 26008221)
- sodium arsenite results in increased positive regulation of mitotic cell cycle, in Kidney, Cell Line (PMID 26008221)
- sodium arsenite results in increased positive regulation of mitotic cell cycle, in Bronchi, Epithelial Cells, Cell Line (PMID 28972549)
- sodium arsenite inhibits the reaction [[H3-3A protein binds to MDM2 protein] which results in increased positive regulation of mRNA polyadenylation], in Bronchi, Epithelial Cells, Cell Line (PMID 37734572)
- sodium arsenite results in increased positive regulation of mRNA polyadenylation, in Bronchi, Epithelial Cells, Cell Line (PMID 37734572)
- CYBB protein promotes the reaction [sodium arsenite results in increased positive regulation of NAD(P)H oxidase activity], in Myeloid Cells, Cell Line, Tumor (PMID 25446860)
- diphenyleneiodonium inhibits the reaction [sodium arsenite results in increased positive regulation of NAD(P)H oxidase activity], in Myeloid Cells, Cell Line, Tumor (PMID 25446860)
- diphenyleneiodonium inhibits the reaction [sodium arsenite results in increased positive regulation of NAD(P)H oxidase activity], in Keratinocytes, Cell Line, Transformed (PMID 25446860)
- NOX4 promotes the reaction [sodium arsenite results in increased positive regulation of NAD(P)H oxidase activity], in Keratinocytes, Cell Line, Transformed (PMID 25446860)
- sodium arsenite results in increased positive regulation of NAD(P)H oxidase activity, in Myeloid Cells, Cell Line, Tumor (PMID 25446860)
- sodium arsenite results in increased positive regulation of NAD(P)H oxidase activity, in Keratinocytes, Cell Line, Transformed (PMID 25446860)
- sodium arsenite affects positive regulation of necrotic cell death, in Embryonic Structures, Neural Stem Cells, Cell Line (PMID 23219847)
- sodium arsenite affects positive regulation of necrotic cell death, in Prostate, Cell Line, Tumor (PMID 24100277)
- sodium arsenite affects positive regulation of necrotic cell death, in Endothelial Cells, Cell Line (PMID 9176145)
- [sodium arsenite results in increased abundance of Reactive Oxygen Species] which affects positive regulation of necrotic cell death, in Prostate, Cell Line, Tumor (PMID 24100277)
- sodium arsenite results in increased positive regulation of necrotic cell death, in Keratinocytes, Cell Line (PMID 28125038)
- Acetylcysteine inhibits the reaction [sodium arsenite affects positive regulation of NF-kappaB transcription factor activity], in Kidney Tubules, Proximal, Epithelial Cells, Cell Line (PMID 24961358)
- sodium arsenite affects positive regulation of NF-kappaB transcription factor activity, in Keratinocytes, Cell Line (PMID 23069812)
- sodium arsenite affects positive regulation of NF-kappaB transcription factor activity, in Fibroblasts (PMID 12076508)
- sodium arsenite affects positive regulation of NF-kappaB transcription factor activity, in Kidney Tubules, Proximal, Epithelial Cells, Cell Line (PMID 24961358)
- sodium arsenite inhibits the reaction [Hydrogen Peroxide affects positive regulation of NF-kappaB transcription factor activity], in Fibroblasts (PMID 12076508)
- sodium arsenite inhibits the reaction [Tetradecanoylphorbol Acetate affects positive regulation of NF-kappaB transcription factor activity], in Fibroblasts (PMID 12076508)
- sodium arsenite inhibits the reaction [[TNF protein co-treated with IFNG protein co-treated with NOS2 protein] affects positive regulation of NF-kappaB transcription factor activity], in Hepatocytes, Cells, Cultured (PMID 8903404)
- tetramethylpyrazine inhibits the reaction [sodium arsenite affects positive regulation of NF-kappaB transcription factor activity], in Kidney Tubules, Proximal, Epithelial Cells, Cell Line (PMID 24961358)
- protocatechualdehyde inhibits the reaction [sodium arsenite results in increased positive regulation of nitric oxide biosynthetic process], in Erythrocytes (PMID 29732668)
- sodium arsenite results in decreased positive regulation of nitric oxide biosynthetic process, in Bronchi, Epithelial Cells, Cell Line, Transformed (PMID 27774770)
- sodium arsenite results in increased positive regulation of nitric oxide biosynthetic process, in Erythrocytes (PMID 29732668)
- sodium arsenite results in increased positive regulation of NLRP3 inflammasome complex assembly, in Ureter, Epithelial Cells, Cell Line, Transformed (PMID 39201564)
- sodium arsenite affects positive regulation of p38MAPK cascade, in Ureter, Epithelial Cells, Cell Line (PMID 23591579)
- sodium arsenite affects positive regulation of p38MAPK cascade, in HCT116 Cells (PMID 24865968)
- sodium arsenite results in increased positive regulation of p38MAPK cascade, in Kidney Tubules, Proximal, Epithelial Cells, Cell Line (PMID 26404762)
- tetramethylpyrazine inhibits the reaction [sodium arsenite results in increased positive regulation of p38MAPK cascade], in Kidney Tubules, Proximal, Epithelial Cells, Cell Line (PMID 26404762)
- sodium arsenite results in increased positive regulation of peptidyl-serine dephosphorylation, in Lymphoid Progenitor Cells (PMID 24942733)
- sodium arsenite results in increased positive regulation of peptidyl-serine dephosphorylation, in HEK293 Cells (PMID 24942733)
- [sodium arsenite results in increased positive regulation of peptidyl-serine dephosphorylation] which results in decreased phosphorylation of LRRK2 protein, in Lymphoid Progenitor Cells (PMID 24942733)
- [sodium arsenite results in increased positive regulation of peptidyl-serine dephosphorylation] which results in decreased phosphorylation of LRRK2 protein, in HEK293 Cells (PMID 24942733)
- [sodium arsenite results in increased positive regulation of peptidyl-serine dephosphorylation] which results in decreased phosphorylation of LRRK2 protein mutant form, in HEK293 Cells (PMID 24942733)
- sodium arsenite results in increased positive regulation of peptidyl-serine phosphorylation, in Lymphoid Progenitor Cells (PMID 24942733)
- sodium arsenite results in increased positive regulation of peptidyl-serine phosphorylation, in HEK293 Cells (PMID 24942733)
- [sodium arsenite results in increased positive regulation of peptidyl-serine phosphorylation] which results in increased phosphorylation of EIF2S1 protein, in Lymphoid Progenitor Cells (PMID 24942733)
- [sodium arsenite results in increased positive regulation of peptidyl-serine phosphorylation] which results in increased phosphorylation of EIF2S1 protein, in HEK293 Cells (PMID 24942733)
- sodium arsenite affects positive regulation of phosphatidylinositol 3-kinase signaling, in Urinary Tract, Epithelial Cells, Cell Line (PMID 23968725)
- Glucose promotes the reaction [sodium arsenite results in increased positive regulation of platelet activation], in Blood (PMID 28264687)
- sodium arsenite results in increased positive regulation of platelet activation, in Blood (PMID 28264687)
- Eptifibatide inhibits the reaction [sodium arsenite results in increased positive regulation of platelet aggregation], in Cell Line, Tumor, Blood Platelets (PMID 30428081)
- phenylalanyl-prolyl-arginine chloromethyl ketone-thrombin inhibits the reaction [sodium arsenite results in increased positive regulation of platelet aggregation], in Cell Line, Tumor, Blood Platelets (PMID 30428081)
- sodium arsenite results in increased positive regulation of platelet aggregation, in Cell Line, Tumor, Blood Platelets (PMID 30428081)
- sodium arsenite results in increased positive regulation of protein catabolic process, in MCF-7 Cells (PMID 30528433)
- spautin-1 inhibits the reaction [sodium arsenite results in increased positive regulation of protein catabolic process], in MCF-7 Cells (PMID 30528433)
- Acetylcysteine inhibits the reaction [sodium arsenite affects positive regulation of protein export from nucleus], in HEK293 Cells (PMID 23283970)
- nutlin 3 inhibits the reaction [sodium arsenite results in increased positive regulation of protein export from nucleus], in Keratinocytes, Cell Line, Transformed (PMID 28785074)
- nutlin 3 inhibits the reaction [[sodium arsenite results in increased positive regulation of protein export from nucleus] which affects the localization of TP53 protein], in Keratinocytes, Cell Line, Transformed (PMID 28785074)
- sodium arsenite affects positive regulation of protein export from nucleus, in HEK293 Cells (PMID 23283970)
- sodium arsenite results in increased positive regulation of protein export from nucleus, in Keratinocytes, Cell Line, Transformed (PMID 28785074)
- [sodium arsenite results in increased positive regulation of protein export from nucleus] which affects the localization of TP53 protein, in Keratinocytes, Cell Line, Transformed (PMID 28785074)
- sodium arsenite results in increased positive regulation of protein homodimerization activity, in HEK293 Cells (PMID 24942733)
- [sodium arsenite results in increased positive regulation of protein homodimerization activity] promotes the reaction [LRRK2 protein binds to LRRK2 protein], in HEK293 Cells (PMID 24942733)
- sodium arsenite results in increased positive regulation of protein import into nucleus, in Fibroblasts, Cells, Cultured (PMID 28229933)
- sodium arsenite results in increased positive regulation of protein import into nucleus, in Colon, Cell Line, Tumor (PMID 27884605, 28229933)
- sodium arsenite results in increased positive regulation of protein import into nucleus, in Keratinocytes, Cell Line, Transformed (PMID 28229933)
- sodium arsenite results in increased positive regulation of protein import into nucleus, in HEK293 Cells (PMID 27884605)
- sodium arsenite results in increased positive regulation of protein import into nucleus, in A549 Cells (PMID 30442959)
- sodium arsenite results in increased positive regulation of protein import into nucleus, in HeLa Cells (PMID 24184208)
- [sodium arsenite results in increased positive regulation of protein import into nucleus] which affects the localization of HIPK1 protein, in HEK293 Cells (PMID 27884605)
- [sodium arsenite results in increased positive regulation of protein import into nucleus] which affects the localization of HIPK1 protein, in Colon, Cell Line, Tumor (PMID 27884605)
- [sodium arsenite results in increased positive regulation of protein import into nucleus] which affects the localization of HIPK2 protein, in HEK293 Cells (PMID 27884605)
- [sodium arsenite results in increased positive regulation of protein import into nucleus] which affects the localization of HIPK2 protein, in Colon, Cell Line, Tumor (PMID 27884605)
- [sodium arsenite results in increased positive regulation of protein import into nucleus] which affects the localization of MAPK8 protein, in HeLa Cells (PMID 24184208)
- [sodium arsenite results in increased positive regulation of protein import into nucleus] which affects the localization of NFE2L2 protein, in Fibroblasts, Cells, Cultured (PMID 28229933)
